Ortholog: serine O-acetyltransferase
KEGG ortholog K00640
Symbol: cysE
EC: 2.3.1.30

Reactions catalysed:
L-Serine + Acetyl-CoA <=> O-Acetyl-L-serine + CoA (R00586)

Pathways:
Cysteine and methionine metabolism (map00270)
Exopolysaccharide biosynthesis (map00543)
Sulfur metabolism (map00920)
Metabolic pathways (map01100)
Biosynthesis of secondary metabolites (map01110)
Microbial metabolism in diverse environments (map01120)
Carbon metabolism (map01200)
Biosynthesis of amino acids (map01230)
Biofilm formation - Vibrio cholerae (map05111)

Modules:
Cysteine biosynthesis, serine => cysteine (M00021)

Functional classification:
Enzymes > 2. Transferases > 2.3  Acyltransferases > 2.3.1  Transferring groups other than aminoacyl groups > 2.3.1.30  serine O-acetyltransferase

Genes in model organisms:
Arabidopsis thaliana (thale cress): SERAT2;1, ATSERAT3;1, SERAT2;2, SERAT3;2, SERAT1;1
Escherichia coli K-12 MG1655: cysE
Bacillus subtilis subsp. subtilis 168: cysE
Schizosaccharomyces pombe (fission yeast): SPOM_SPAC1039.08
Oryza sativa japonica (Japanese rice): 136351080, P0690B02.9, OJ1006F06.16, SAT3, SAT4, SAT5
Mycobacterium tuberculosis H37Rv: cysE
Pseudomonas aeruginosa PAO1: PA2105, cysE
Synechocystis sp. PCC 6803: cysE

Cross-references:
COG: COG1045
GO: 0009001

References:
Kredich NM et al. Purification and characterization of cysteine synthetase, a bifunctional protein complex, from Salmonella typhimurium. J Biol Chem 244:2428-39 (1969) PMID:4977445
Hussain S et al. Isoform-dependent feedback regulation of serine O-acetyltransferase isoenzymes involved in L-cysteine biosynthesis of Entamoeba histolytica. Mol Biochem Parasitol 163:39-47 (2009) doi:10.1016/j.molbiopara.2008.09.006
